Lactose 6'-phosphate
KEGG glycan G10517
Also called: (Gal)1 (Glc)1 (P)1

## Properties
Mass: 422.3
Composition: (Gal)1 (Glc)1 (P)1

## Comment
Same as: C05396

## Cross-references
CCSD
GlyTouCan: G30574NF
JCGGDB: JCGG-STR015376
